Organisms with evidence: Caenorhabditis elegans, Bombyx mori, Drosophila melanogaster, Manduca sexta, Spodoptera littoralis
Source: MetaCyc
The source copy stores no step order; order and directions below are inferred from shared metabolites.

Reactions in order:
1. cholesterol + oxygen + NAD(P)H + H+ => 7-dehydrocholesterol + NAD(P)+ + 2 H2O (EC 1.14.19.21)
   enzyme: cholesterol 7-desaturase [Caenorhabditis elegans], encoded by daf-36 (C12D8.5); cofactors: a [2Fe-2S] iron-sulfur cluster
   enzyme: cholesterol 7,8-dehydrogenase [Bombyx mori], encoded by nvd (H9IWP6)
   enzyme: cholesterol 7,8-dehydrogenase [Drosophila melanogaster], encoded by nvd (CG40050)
2. 7-dehydrocholesterol => 14α-hydroxy-cholesta-4,7-diene-3,6-dione
   no enzyme is linked to this step in the database
3. 14α-hydroxy-cholesta-4,7-diene-3,6-dione + NADPH + H+ => 3-dehydro-2,22,25-deoxyecdysone + NADP+ (EC 1.3.1.-)
   enzyme: 14α-hydroxy-cholesta-4,7-diene-3,6-dione 5β-reductase, gene not recorded
4. 3-dehydro-2,22,25-deoxyecdysone + a reduced unknown electron carrier => 2,22,25-trideoxyecdysone + an oxidized unknown electron carrier (EC 1.1.99.-)
   enzyme: 3-dehydro-2,22,25-deoxyecdysone 3β-reductase, gene not recorded (protein 3-oxoecdysteroid 3β-reductase)
5. 2,22,25-trideoxyecdysone + a reduced [NADPH-hemoprotein reductase] + oxygen => 2,22-dideoxyecdysone + an oxidized [NADPH-hemoprotein reductase] + H2O (EC 1.14.14.-)
   enzyme: 2,22,25-trideoxyecdysone 25-hydroxylase [Bombyx mori], encoded by phm (Q6BDY0); located in endoplasmic reticulum
   enzyme: 2,22,25-trideoxyecdysone 25-hydroxylase [Drosophila melanogaster], encoded by CYP306A1 (CG6578); located in endoplasmic reticulum
6. 2,22-dideoxyecdysone + 2 reduced  adrenodoxin + oxygen + 2 H+ => 2-deoxyecdysone + 2 oxidized adrenodoxin + H2O (EC 1.14.15.-)
   enzyme: 2,22-dideoxyecdysone 22-hydroxylase [Drosophila melanogaster], encoded by CYP302A1 (CG12028); located in mitochondrion
7. 2-deoxyecdysone + 2 reduced  adrenodoxin + oxygen + 2 H+ => ecdysone + 2 oxidized adrenodoxin + H2O (EC 1.14.15.-)
   enzyme: 2-deoxyecdysone 2-hydroxylase [Drosophila melanogaster], encoded by CYP315A1 (CG14728); located in mitochondrion
8. 3-dehydro-2,22,25-deoxyecdysone + a [reduced flavoprotein] + oxygen => 3-dehydro-2,22-dideoxyecdysone + an [oxidized flavoprotein] + H2O (EC 1.14.14.-)
   enzyme: 3-dehydro-2,22,25-deoxyecdysone 25-hydroxylase [Manduca sexta], encoded by phm (Q2HZZ6)
   follows step 3
9. 3-dehydro-2,22-dideoxyecdysone + 2 reduced  adrenodoxin + oxygen + 2 H+ => 3-dehydro-2-deoxyecdysone + 2 oxidized adrenodoxin + H2O (EC 1.14.15.M6)
   enzyme: 3-dehydro-2,22-dideoxyecdysone 22-hydroxylase [Manduca sexta], encoded by dib (Q2HZZ5)
10. 3-dehydro-2-deoxyecdysone + 2 reduced  adrenodoxin + oxygen + 2 H+ => 3-dehydroecdysone + 2 oxidized adrenodoxin + H2O (EC 1.14.15.-)
   enzyme: 3-dehydro-2-deoxyecdysone 2-hydroxylase [Manduca sexta], encoded by sad (Q2HZZ4)
11. 3-dehydroecdysone + NADH + H+ => ecdysone + NAD+ (EC 1.1.1.-)
   enzyme: 3-dehydroecdysone 3β-reductase [Spodoptera littoralis], encoded by 3debr (Q9Y020)
12. ecdysone + 2 reduced  adrenodoxin + oxygen + 2 H+ => 20-hydroxyecdysone + 2 oxidized adrenodoxin + H2O (EC 1.14.99.22)
   enzyme: ecdysone 20-monooxygenase [Bombyx mori], encoded by CYP314a1 (Q3LFR2)
   enzyme: ecdysone 20-monooxygenase [Drosophila melanogaster], encoded by CYP314A1 (CG13478); located in mitochondrion
   follows step 7

Genes (11): daf-36, nvd, phm, CYP306A1, CYP302A1, CYP315A1, dib, sad, 3debr, CYP314a1, CYP314A1

The pathway described above is: ecdysone and 20-hydroxyecdysone biosynthesis

Identifier: PWY-7300
Synonyms: ecdysteroid biosynthesis
Pathway class: Hormone, Neurotransmitter, and Signaling Molecule Biosynthesis
Expected taxonomic range: Arthropoda
Key reactions: ecdysone 20-monooxygenase
